GMP biosynthesis in Xanthomonas oryzae pv. oryzae (strain PXO99A)

Class: Purine metabolism

Sub-pathway: GMP from XMP (L-Gln route)
Step 1 of 1: GMP synthase [glutamine-hydrolyzing], gene guaA (PXO_00906), UniProt B2SLG1, EC 6.3.5.2
  XMP + L-glutamine + ATP + H2O = GMP + L-glutamate + AMP + diphosphate + 2 H(+) [RHEA:11680]
  Evidence for the pathway: by sequence model
